Candidate Homo sapiens genes, from OCR of the figure and alias matching: ASL, GMPS, CAD, GC

Caption: Expression profiles of key genes that are involved in the characteristic metabolite biosynthesis pathways in tea plants. The key genes involved in the caffeine biosynthesis pathway (A), theanine biosynthesis pathway (B), and catechin biosynthesis pathway (C) were identified, and their expression levels in the trichomes and tea leaves are represented by heat maps. The significantly upregulated and downregulated transcripts are shown with red and green asterisks, respectively. ASL, adenylosuccinate lyase; ASS, adenylosuccinate synthetase; AMPD, AMP deaminase; IMPDH, IMP dehydrogenase; GMPS, guanosine monophosphate synthase; RBK, ribokinase; 5′-Nase, 5′-nucleotidase; 7-NMT, 7-methylxanthosine synthase; N-MeNase, N-methylnucleotidase; MXMT, theobromine synthase; TCS, tea caffeine synthase; NR, nitrate reductase; NiR, nitrite reductase; GS, glutamine synthetase; GOGAT, glutamate synthase; GDH, glutamate dehydrogenase; ALT, alanine aminotransferase; ADC, argininedecarboxylase; TS, theanine synthetase; PAL, phenylalanine ammonia-lyase; C4H, cinnamic acid 4-hydroxylase; 4CL, 4-coumarate-CoAligase; CCR, cinnamoyl-CoA reductase; CAD, cinnamyl-alcohol dehydrogenase; CHS, chalcone synthase; CHI, chalcone isomerase; F3H, flavanone 3-hydroxylase; F3′H, flavonoid 3′-hydroxylase; F3′,5′H, flavonoid 3′,5′-hydroxylase; FLS, flavonol synthase; DFR, dihydroflavonol 4-reductase; ANS, anthocyanidin synthase; ANR, anthocyanidin reductase; LAR, leucocyanidin reductase; UTG84A, UDP-glycosyltransferase 84A; SCPL1A, serine carboxypeptidase-like 1A. The genes’ fragments per kilobase of transcript per million mapped reads (FPKM) values were listed in the .
Paper: Integrative Transcriptomic and Metabolic Analyses Provide Insights into the Role of Trichomes in Tea Plant (Camellia Sinensis). Hongli Cao, et al. Biomolecules. 2020 Feb;10(2):311. PMC7072466, F3
Pathway figure: Expression profiles of key genes that are involved in the characteristic metabolite biosynthesis pathways in tea plants
